OptFlux repository model AraGEM: Isoleucine drain
Organism: Arabidopsis thaliana
1 reaction.

1. Bc16
   L-Isoleucyl-tRNA(Ile)_c [cytosol] => L-Isoleucine_biomass [biomass] + tRNA(Ile)_c [cytosol]